Organism: Bos taurus

Pathways
De Novo Triacylglycerol Biosynthesis TG(i-22:0/13:0/i-17:0) (SMP0111518); De Novo Triacylglycerol Biosynthesis TG(i-22:0/13:0/i-18:0) (SMP0111519); De Novo Triacylglycerol Biosynthesis TG(i-22:0/13:0/i-24:0) (SMP0111520); De Novo Triacylglycerol Biosynthesis TG(i-22:0/14:0/14:0) (SMP0111521); De Novo Triacylglycerol Biosynthesis TG(i-22:0/14:0/15:0) (SMP0111522); De Novo Triacylglycerol Biosynthesis TG(i-22:0/14:0/16:0) (SMP0111523); De Novo Triacylglycerol Biosynthesis TG(i-22:0/14:0/17:0) (SMP0111524); De Novo Triacylglycerol Biosynthesis TG(i-22:0/14:0/18:0) (SMP0111525); De Novo Triacylglycerol Biosynthesis TG(i-22:0/14:0/a-13:0) (SMP0111526); De Novo Triacylglycerol Biosynthesis TG(i-22:0/14:0/a-15:0) (SMP0111527); De Novo Triacylglycerol Biosynthesis TG(i-22:0/14:0/a-17:0) (SMP0111528); De Novo Triacylglycerol Biosynthesis TG(i-22:0/14:0/i-12:0) (SMP0111529); De Novo Triacylglycerol Biosynthesis TG(i-22:0/14:0/i-13:0) (SMP0111530); De Novo Triacylglycerol Biosynthesis TG(i-22:0/14:0/i-14:0) (SMP0111531); De Novo Triacylglycerol Biosynthesis TG(i-22:0/14:0/i-15:0) (SMP0111532); De Novo Triacylglycerol Biosynthesis TG(i-22:0/14:0/i-16:0) (SMP0111533); De Novo Triacylglycerol Biosynthesis TG(i-22:0/14:0/i-17:0) (SMP0111534); De Novo Triacylglycerol Biosynthesis TG(i-22:0/14:0/i-18:0) (SMP0111535); De Novo Triacylglycerol Biosynthesis TG(i-22:0/14:0/i-24:0) (SMP0111536); De Novo Triacylglycerol Biosynthesis TG(i-22:0/15:0/15:0) (SMP0111537); De Novo Triacylglycerol Biosynthesis TG(i-22:0/15:0/16:0) (SMP0111538); De Novo Triacylglycerol Biosynthesis TG(i-22:0/15:0/17:0) (SMP0111539); De Novo Triacylglycerol Biosynthesis TG(i-22:0/15:0/18:0) (SMP0111540); De Novo Triacylglycerol Biosynthesis TG(i-22:0/15:0/a-13:0) (SMP0111541); De Novo Triacylglycerol Biosynthesis TG(i-22:0/15:0/a-15:0) (SMP0111542); De Novo Triacylglycerol Biosynthesis TG(i-22:0/15:0/a-17:0) (SMP0111543); De Novo Triacylglycerol Biosynthesis TG(i-22:0/15:0/i-12:0) (SMP0111544); De Novo Triacylglycerol Biosynthesis TG(i-22:0/15:0/i-13:0) (SMP0111545); De Novo Triacylglycerol Biosynthesis TG(i-22:0/15:0/i-14:0) (SMP0111546); De Novo Triacylglycerol Biosynthesis TG(i-22:0/15:0/i-15:0) (SMP0111547); De Novo Triacylglycerol Biosynthesis TG(i-22:0/15:0/i-16:0) (SMP0111548); De Novo Triacylglycerol Biosynthesis TG(i-22:0/15:0/i-17:0) (SMP0111549); De Novo Triacylglycerol Biosynthesis TG(i-22:0/15:0/i-18:0) (SMP0111550); De Novo Triacylglycerol Biosynthesis TG(i-22:0/15:0/i-24:0) (SMP0111551); De Novo Triacylglycerol Biosynthesis TG(i-22:0/16:0/16:0) (SMP0111552); De Novo Triacylglycerol Biosynthesis TG(i-22:0/16:0/17:0) (SMP0111553); De Novo Triacylglycerol Biosynthesis TG(i-22:0/16:0/18:0) (SMP0111554); De Novo Triacylglycerol Biosynthesis TG(i-22:0/16:0/a-13:0) (SMP0111555); De Novo Triacylglycerol Biosynthesis TG(i-22:0/16:0/a-15:0) (SMP0111556); De Novo Triacylglycerol Biosynthesis TG(i-22:0/16:0/a-17:0) (SMP0111557); De Novo Triacylglycerol Biosynthesis TG(i-22:0/16:0/i-12:0) (SMP0111558); De Novo Triacylglycerol Biosynthesis TG(i-22:0/16:0/i-13:0) (SMP0111559); De Novo Triacylglycerol Biosynthesis TG(i-22:0/16:0/i-14:0) (SMP0111560); De Novo Triacylglycerol Biosynthesis TG(i-22:0/16:0/i-15:0) (SMP0111561); De Novo Triacylglycerol Biosynthesis TG(i-22:0/16:0/i-16:0) (SMP0111562); De Novo Triacylglycerol Biosynthesis TG(i-22:0/16:0/i-17:0) (SMP0111563); De Novo Triacylglycerol Biosynthesis TG(i-22:0/16:0/i-18:0) (SMP0111564); De Novo Triacylglycerol Biosynthesis TG(i-22:0/16:0/i-24:0) (SMP0111565); De Novo Triacylglycerol Biosynthesis TG(i-22:0/17:0/17:0) (SMP0111566); De Novo Triacylglycerol Biosynthesis TG(i-22:0/17:0/18:0) (SMP0111567); De Novo Triacylglycerol Biosynthesis TG(i-22:0/17:0/a-13:0) (SMP0111568); De Novo Triacylglycerol Biosynthesis TG(i-22:0/17:0/a-15:0) (SMP0111569); De Novo Triacylglycerol Biosynthesis TG(i-22:0/17:0/a-17:0) (SMP0111570); De Novo Triacylglycerol Biosynthesis TG(i-22:0/17:0/i-12:0) (SMP0111571); De Novo Triacylglycerol Biosynthesis TG(i-22:0/17:0/i-13:0) (SMP0111572); De Novo Triacylglycerol Biosynthesis TG(i-22:0/17:0/i-14:0) (SMP0111573); De Novo Triacylglycerol Biosynthesis TG(i-22:0/17:0/i-15:0) (SMP0111574); De Novo Triacylglycerol Biosynthesis TG(i-22:0/17:0/i-16:0) (SMP0111575); De Novo Triacylglycerol Biosynthesis TG(i-22:0/17:0/i-17:0) (SMP0111576); De Novo Triacylglycerol Biosynthesis TG(i-22:0/17:0/i-18:0) (SMP0111577); De Novo Triacylglycerol Biosynthesis TG(i-22:0/17:0/i-24:0) (SMP0111578); De Novo Triacylglycerol Biosynthesis TG(i-22:0/18:0/18:0) (SMP0111579); De Novo Triacylglycerol Biosynthesis TG(i-22:0/18:0/a-13:0) (SMP0111580); De Novo Triacylglycerol Biosynthesis TG(i-22:0/18:0/a-15:0) (SMP0111581); De Novo Triacylglycerol Biosynthesis TG(i-22:0/18:0/a-17:0) (SMP0111582); De Novo Triacylglycerol Biosynthesis TG(i-22:0/18:0/i-12:0) (SMP0111583); De Novo Triacylglycerol Biosynthesis TG(i-22:0/18:0/i-13:0) (SMP0111584); De Novo Triacylglycerol Biosynthesis TG(i-22:0/18:0/i-14:0) (SMP0111585); De Novo Triacylglycerol Biosynthesis TG(i-22:0/18:0/i-15:0) (SMP0111586); De Novo Triacylglycerol Biosynthesis TG(i-22:0/18:0/i-16:0) (SMP0111587); De Novo Triacylglycerol Biosynthesis TG(i-22:0/18:0/i-17:0) (SMP0111588); De Novo Triacylglycerol Biosynthesis TG(i-22:0/18:0/i-18:0) (SMP0111589); De Novo Triacylglycerol Biosynthesis TG(i-22:0/18:0/i-24:0) (SMP0111590); De Novo Triacylglycerol Biosynthesis TG(i-22:0/a-13:0/a-13:0) (SMP0111591); De Novo Triacylglycerol Biosynthesis TG(i-22:0/a-13:0/a-15:0) (SMP0111592); De Novo Triacylglycerol Biosynthesis TG(i-22:0/a-13:0/a-17:0) (SMP0111593); De Novo Triacylglycerol Biosynthesis TG(i-22:0/a-13:0/i-12:0) (SMP0111594); De Novo Triacylglycerol Biosynthesis TG(i-22:0/a-13:0/i-13:0) (SMP0111595); De Novo Triacylglycerol Biosynthesis TG(i-22:0/a-13:0/i-14:0) (SMP0111596); De Novo Triacylglycerol Biosynthesis TG(i-22:0/a-13:0/i-15:0) (SMP0111597); De Novo Triacylglycerol Biosynthesis TG(i-22:0/a-13:0/i-16:0) (SMP0111598); De Novo Triacylglycerol Biosynthesis TG(i-22:0/a-13:0/i-17:0) (SMP0111599); De Novo Triacylglycerol Biosynthesis TG(i-22:0/a-13:0/i-18:0) (SMP0111600); De Novo Triacylglycerol Biosynthesis TG(i-22:0/a-13:0/i-24:0) (SMP0111601); De Novo Triacylglycerol Biosynthesis TG(i-22:0/a-15:0/a-15:0) (SMP0111602); De Novo Triacylglycerol Biosynthesis TG(i-22:0/a-15:0/a-17:0) (SMP0111603); De Novo Triacylglycerol Biosynthesis TG(i-22:0/a-15:0/i-12:0) (SMP0111604); De Novo Triacylglycerol Biosynthesis TG(i-22:0/a-15:0/i-13:0) (SMP0111605); De Novo Triacylglycerol Biosynthesis TG(i-22:0/a-15:0/i-14:0) (SMP0111606); De Novo Triacylglycerol Biosynthesis TG(i-22:0/a-15:0/i-15:0) (SMP0111607); De Novo Triacylglycerol Biosynthesis TG(i-22:0/a-15:0/i-16:0) (SMP0111608); De Novo Triacylglycerol Biosynthesis TG(i-22:0/a-15:0/i-17:0) (SMP0111609); De Novo Triacylglycerol Biosynthesis TG(i-22:0/a-15:0/i-18:0) (SMP0111610); De Novo Triacylglycerol Biosynthesis TG(i-22:0/a-15:0/i-24:0) (SMP0111611); De Novo Triacylglycerol Biosynthesis TG(i-22:0/a-17:0/a-17:0) (SMP0111612); De Novo Triacylglycerol Biosynthesis TG(i-22:0/a-17:0/i-12:0) (SMP0111613); De Novo Triacylglycerol Biosynthesis TG(i-22:0/a-17:0/i-13:0) (SMP0111614); De Novo Triacylglycerol Biosynthesis TG(i-22:0/a-17:0/i-14:0) (SMP0111615); De Novo Triacylglycerol Biosynthesis TG(i-22:0/a-17:0/i-15:0) (SMP0111616); De Novo Triacylglycerol Biosynthesis TG(i-22:0/a-17:0/i-16:0) (SMP0111617); De Novo Triacylglycerol Biosynthesis TG(i-22:0/a-17:0/i-17:0) (SMP0111618); De Novo Triacylglycerol Biosynthesis TG(i-22:0/a-17:0/i-18:0) (SMP0111619); De Novo Triacylglycerol Biosynthesis TG(i-22:0/a-17:0/i-24:0) (SMP0111620); De Novo Triacylglycerol Biosynthesis TG(i-22:0/i-12:0/i-12:0) (SMP0111621); De Novo Triacylglycerol Biosynthesis TG(i-22:0/i-12:0/i-13:0) (SMP0111622); De Novo Triacylglycerol Biosynthesis TG(i-22:0/i-12:0/i-14:0) (SMP0111623); De Novo Triacylglycerol Biosynthesis TG(i-22:0/i-12:0/i-15:0) (SMP0111624); De Novo Triacylglycerol Biosynthesis TG(i-22:0/i-12:0/i-16:0) (SMP0111625); De Novo Triacylglycerol Biosynthesis TG(i-22:0/i-12:0/i-17:0) (SMP0111626); De Novo Triacylglycerol Biosynthesis TG(i-22:0/i-12:0/i-18:0) (SMP0111627); De Novo Triacylglycerol Biosynthesis TG(i-22:0/i-12:0/i-24:0) (SMP0111628); De Novo Triacylglycerol Biosynthesis TG(i-22:0/i-13:0/i-13:0) (SMP0111629); De Novo Triacylglycerol Biosynthesis TG(i-22:0/i-13:0/i-14:0) (SMP0111630); De Novo Triacylglycerol Biosynthesis TG(i-22:0/i-13:0/i-15:0) (SMP0111631); De Novo Triacylglycerol Biosynthesis TG(i-22:0/i-13:0/i-16:0) (SMP0111632); De Novo Triacylglycerol Biosynthesis TG(i-22:0/i-13:0/i-17:0) (SMP0111633); De Novo Triacylglycerol Biosynthesis TG(i-22:0/i-13:0/i-18:0) (SMP0111634); De Novo Triacylglycerol Biosynthesis TG(i-22:0/i-13:0/i-24:0) (SMP0111635); De Novo Triacylglycerol Biosynthesis TG(i-22:0/i-14:0/i-14:0) (SMP0111636); De Novo Triacylglycerol Biosynthesis TG(i-22:0/i-14:0/i-15:0) (SMP0111637); De Novo Triacylglycerol Biosynthesis TG(i-22:0/i-14:0/i-16:0) (SMP0111638); De Novo Triacylglycerol Biosynthesis TG(i-22:0/i-14:0/i-17:0) (SMP0111639); De Novo Triacylglycerol Biosynthesis TG(i-22:0/i-14:0/i-18:0) (SMP0111640); De Novo Triacylglycerol Biosynthesis TG(i-22:0/i-14:0/i-24:0) (SMP0111641); De Novo Triacylglycerol Biosynthesis TG(i-22:0/i-15:0/i-15:0) (SMP0111642); De Novo Triacylglycerol Biosynthesis TG(i-22:0/i-15:0/i-16:0) (SMP0111643); De Novo Triacylglycerol Biosynthesis TG(i-22:0/i-15:0/i-17:0) (SMP0111644); De Novo Triacylglycerol Biosynthesis TG(i-22:0/i-15:0/i-18:0) (SMP0111645); De Novo Triacylglycerol Biosynthesis TG(i-22:0/i-15:0/i-24:0) (SMP0111646); De Novo Triacylglycerol Biosynthesis TG(i-22:0/i-16:0/i-16:0) (SMP0111647); De Novo Triacylglycerol Biosynthesis TG(i-22:0/i-16:0/i-17:0) (SMP0111648); De Novo Triacylglycerol Biosynthesis TG(i-22:0/i-16:0/i-18:0) (SMP0111649); De Novo Triacylglycerol Biosynthesis TG(i-22:0/i-16:0/i-24:0) (SMP0111650); De Novo Triacylglycerol Biosynthesis TG(i-22:0/i-17:0/i-17:0) (SMP0111651); De Novo Triacylglycerol Biosynthesis TG(i-22:0/i-17:0/i-18:0) (SMP0111652); De Novo Triacylglycerol Biosynthesis TG(i-22:0/i-17:0/i-24:0) (SMP0111653); De Novo Triacylglycerol Biosynthesis TG(i-22:0/i-18:0/i-18:0) (SMP0111654); De Novo Triacylglycerol Biosynthesis TG(i-22:0/i-18:0/i-24:0) (SMP0111655); De Novo Triacylglycerol Biosynthesis TG(i-22:0/i-22:0/12:0) (SMP0111656); De Novo Triacylglycerol Biosynthesis TG(i-22:0/i-22:0/13:0) (SMP0111657); De Novo Triacylglycerol Biosynthesis TG(i-22:0/i-22:0/14:0) (SMP0111658); De Novo Triacylglycerol Biosynthesis TG(i-22:0/i-22:0/15:0) (SMP0111659); De Novo Triacylglycerol Biosynthesis TG(i-22:0/i-22:0/16:0) (SMP0111660); De Novo Triacylglycerol Biosynthesis TG(i-22:0/i-22:0/17:0) (SMP0111661); De Novo Triacylglycerol Biosynthesis TG(i-22:0/i-22:0/18:0) (SMP0111662); De Novo Triacylglycerol Biosynthesis TG(i-22:0/i-22:0/a-13:0) (SMP0111663); De Novo Triacylglycerol Biosynthesis TG(i-22:0/i-22:0/a-15:0) (SMP0111664); De Novo Triacylglycerol Biosynthesis TG(i-22:0/i-22:0/a-17:0) (SMP0111665); De Novo Triacylglycerol Biosynthesis TG(i-22:0/i-22:0/i-12:0) (SMP0111666); De Novo Triacylglycerol Biosynthesis TG(i-22:0/i-22:0/i-13:0) (SMP0111667); De Novo Triacylglycerol Biosynthesis TG(i-22:0/i-22:0/i-14:0) (SMP0111668); De Novo Triacylglycerol Biosynthesis TG(i-22:0/i-22:0/i-15:0) (SMP0111669); De Novo Triacylglycerol Biosynthesis TG(i-22:0/i-22:0/i-16:0) (SMP0111670); De Novo Triacylglycerol Biosynthesis TG(i-22:0/i-22:0/i-17:0) (SMP0111671); De Novo Triacylglycerol Biosynthesis TG(i-22:0/i-22:0/i-18:0) (SMP0111672); De Novo Triacylglycerol Biosynthesis TG(i-22:0/i-22:0/i-22:0) (SMP0111673); De Novo Triacylglycerol Biosynthesis TG(i-22:0/i-22:0/i-24:0) (SMP0111674); De Novo Triacylglycerol Biosynthesis TG(i-22:0/i-24:0/i-24:0) (SMP0111675); De Novo Triacylglycerol Biosynthesis TG(i-24:0/12:0/12:0) (SMP0111676); De Novo Triacylglycerol Biosynthesis TG(i-24:0/12:0/13:0) (SMP0111677); De Novo Triacylglycerol Biosynthesis TG(i-24:0/12:0/14:0) (SMP0111678); De Novo Triacylglycerol Biosynthesis TG(i-24:0/12:0/15:0) (SMP0111679); De Novo Triacylglycerol Biosynthesis TG(i-24:0/12:0/16:0) (SMP0111680); De Novo Triacylglycerol Biosynthesis TG(i-24:0/12:0/17:0) (SMP0111681); De Novo Triacylglycerol Biosynthesis TG(i-24:0/12:0/18:0) (SMP0111682); De Novo Triacylglycerol Biosynthesis TG(i-24:0/12:0/a-13:0) (SMP0111683); De Novo Triacylglycerol Biosynthesis TG(i-24:0/12:0/a-15:0) (SMP0111684); De Novo Triacylglycerol Biosynthesis TG(i-24:0/12:0/a-17:0) (SMP0111685); De Novo Triacylglycerol Biosynthesis TG(i-24:0/12:0/i-12:0) (SMP0111686); De Novo Triacylglycerol Biosynthesis TG(i-24:0/12:0/i-13:0) (SMP0111687); De Novo Triacylglycerol Biosynthesis TG(i-24:0/12:0/i-14:0) (SMP0111688); De Novo Triacylglycerol Biosynthesis TG(i-24:0/12:0/i-15:0) (SMP0111689); De Novo Triacylglycerol Biosynthesis TG(i-24:0/12:0/i-16:0) (SMP0111690); De Novo Triacylglycerol Biosynthesis TG(i-24:0/12:0/i-17:0) (SMP0111691); De Novo Triacylglycerol Biosynthesis TG(i-24:0/12:0/i-18:0) (SMP0111692); De Novo Triacylglycerol Biosynthesis TG(i-24:0/13:0/13:0) (SMP0111693); De Novo Triacylglycerol Biosynthesis TG(i-24:0/13:0/14:0) (SMP0111694); De Novo Triacylglycerol Biosynthesis TG(i-24:0/13:0/15:0) (SMP0111695); De Novo Triacylglycerol Biosynthesis TG(i-24:0/13:0/16:0) (SMP0111696); De Novo Triacylglycerol Biosynthesis TG(i-24:0/13:0/17:0) (SMP0111697); De Novo Triacylglycerol Biosynthesis TG(i-24:0/13:0/18:0) (SMP0111698); De Novo Triacylglycerol Biosynthesis TG(i-24:0/13:0/a-13:0) (SMP0111699); De Novo Triacylglycerol Biosynthesis TG(i-24:0/13:0/a-15:0) (SMP0111700); De Novo Triacylglycerol Biosynthesis TG(i-24:0/13:0/a-17:0) (SMP0111701); De Novo Triacylglycerol Biosynthesis TG(i-24:0/13:0/i-12:0) (SMP0111702); De Novo Triacylglycerol Biosynthesis TG(i-24:0/13:0/i-13:0) (SMP0111703); De Novo Triacylglycerol Biosynthesis TG(i-24:0/13:0/i-14:0) (SMP0111704); De Novo Triacylglycerol Biosynthesis TG(i-24:0/13:0/i-15:0) (SMP0111705); De Novo Triacylglycerol Biosynthesis TG(i-24:0/13:0/i-16:0) (SMP0111706); De Novo Triacylglycerol Biosynthesis TG(i-24:0/13:0/i-17:0) (SMP0111707); De Novo Triacylglycerol Biosynthesis TG(i-24:0/13:0/i-18:0) (SMP0111708); De Novo Triacylglycerol Biosynthesis TG(i-24:0/14:0/14:0) (SMP0111709); De Novo Triacylglycerol Biosynthesis TG(i-24:0/14:0/15:0) (SMP0111710); De Novo Triacylglycerol Biosynthesis TG(i-24:0/14:0/16:0) (SMP0111711); De Novo Triacylglycerol Biosynthesis TG(i-24:0/14:0/17:0) (SMP0111712); De Novo Triacylglycerol Biosynthesis TG(i-24:0/14:0/18:0) (SMP0111713); De Novo Triacylglycerol Biosynthesis TG(i-24:0/14:0/a-13:0) (SMP0111714); De Novo Triacylglycerol Biosynthesis TG(i-24:0/14:0/a-15:0) (SMP0111715); De Novo Triacylglycerol Biosynthesis TG(i-24:0/14:0/a-17:0) (SMP0111716); De Novo Triacylglycerol Biosynthesis TG(i-24:0/14:0/i-12:0) (SMP0111717); De Novo Triacylglycerol Biosynthesis TG(i-24:0/14:0/i-13:0) (SMP0111718); De Novo Triacylglycerol Biosynthesis TG(i-24:0/14:0/i-14:0) (SMP0111719); De Novo Triacylglycerol Biosynthesis TG(i-24:0/14:0/i-15:0) (SMP0111720); De Novo Triacylglycerol Biosynthesis TG(i-24:0/14:0/i-16:0) (SMP0111721); De Novo Triacylglycerol Biosynthesis TG(i-24:0/14:0/i-17:0) (SMP0111722); De Novo Triacylglycerol Biosynthesis TG(i-24:0/14:0/i-18:0) (SMP0111723); De Novo Triacylglycerol Biosynthesis TG(i-24:0/15:0/15:0) (SMP0111724); De Novo Triacylglycerol Biosynthesis TG(i-24:0/15:0/16:0) (SMP0111725); De Novo Triacylglycerol Biosynthesis TG(i-24:0/15:0/17:0) (SMP0111726); De Novo Triacylglycerol Biosynthesis TG(i-24:0/15:0/18:0) (SMP0111727); De Novo Triacylglycerol Biosynthesis TG(i-24:0/15:0/a-13:0) (SMP0111728); De Novo Triacylglycerol Biosynthesis TG(i-24:0/15:0/a-15:0) (SMP0111729); De Novo Triacylglycerol Biosynthesis TG(i-24:0/15:0/a-17:0) (SMP0111730); De Novo Triacylglycerol Biosynthesis TG(i-24:0/15:0/i-12:0) (SMP0111731); De Novo Triacylglycerol Biosynthesis TG(i-24:0/15:0/i-13:0) (SMP0111732); De Novo Triacylglycerol Biosynthesis TG(i-24:0/15:0/i-14:0) (SMP0111733); De Novo Triacylglycerol Biosynthesis TG(i-24:0/15:0/i-15:0) (SMP0111734); De Novo Triacylglycerol Biosynthesis TG(i-24:0/15:0/i-16:0) (SMP0111735); De Novo Triacylglycerol Biosynthesis TG(i-24:0/15:0/i-17:0) (SMP0111736); De Novo Triacylglycerol Biosynthesis TG(i-24:0/15:0/i-18:0) (SMP0111737); De Novo Triacylglycerol Biosynthesis TG(i-24:0/16:0/16:0) (SMP0111738); De Novo Triacylglycerol Biosynthesis TG(i-24:0/16:0/17:0) (SMP0111739); De Novo Triacylglycerol Biosynthesis TG(i-24:0/16:0/18:0) (SMP0111740); De Novo Triacylglycerol Biosynthesis TG(i-24:0/16:0/a-13:0) (SMP0111741); De Novo Triacylglycerol Biosynthesis TG(i-24:0/16:0/a-15:0) (SMP0111742); De Novo Triacylglycerol Biosynthesis TG(i-24:0/16:0/a-17:0) (SMP0111743); De Novo Triacylglycerol Biosynthesis TG(i-24:0/16:0/i-12:0) (SMP0111744); De Novo Triacylglycerol Biosynthesis TG(i-24:0/16:0/i-13:0) (SMP0111745); De Novo Triacylglycerol Biosynthesis TG(i-24:0/16:0/i-14:0) (SMP0111746); De Novo Triacylglycerol Biosynthesis TG(i-24:0/16:0/i-15:0) (SMP0111747); De Novo Triacylglycerol Biosynthesis TG(i-24:0/16:0/i-16:0) (SMP0111748); De Novo Triacylglycerol Biosynthesis TG(i-24:0/16:0/i-17:0) (SMP0111749); De Novo Triacylglycerol Biosynthesis TG(i-24:0/16:0/i-18:0) (SMP0111750); De Novo Triacylglycerol Biosynthesis TG(i-24:0/17:0/17:0) (SMP0111751); De Novo Triacylglycerol Biosynthesis TG(i-24:0/17:0/18:0) (SMP0111752); De Novo Triacylglycerol Biosynthesis TG(i-24:0/17:0/a-13:0) (SMP0111753); De Novo Triacylglycerol Biosynthesis TG(i-24:0/17:0/a-15:0) (SMP0111754); De Novo Triacylglycerol Biosynthesis TG(i-24:0/17:0/a-17:0) (SMP0111755); De Novo Triacylglycerol Biosynthesis TG(i-24:0/17:0/i-12:0) (SMP0111756); De Novo Triacylglycerol Biosynthesis TG(i-24:0/17:0/i-13:0) (SMP0111757); De Novo Triacylglycerol Biosynthesis TG(i-24:0/17:0/i-14:0) (SMP0111758); De Novo Triacylglycerol Biosynthesis TG(i-24:0/17:0/i-15:0) (SMP0111759); De Novo Triacylglycerol Biosynthesis TG(i-24:0/17:0/i-16:0) (SMP0111760); De Novo Triacylglycerol Biosynthesis TG(i-24:0/17:0/i-17:0) (SMP0111761); De Novo Triacylglycerol Biosynthesis TG(i-24:0/17:0/i-18:0) (SMP0111762); De Novo Triacylglycerol Biosynthesis TG(i-24:0/18:0/18:0) (SMP0111763); De Novo Triacylglycerol Biosynthesis TG(i-24:0/18:0/a-13:0) (SMP0111764); De Novo Triacylglycerol Biosynthesis TG(i-24:0/18:0/a-15:0) (SMP0111765); De Novo Triacylglycerol Biosynthesis TG(i-24:0/18:0/a-17:0) (SMP0111766); De Novo Triacylglycerol Biosynthesis TG(i-24:0/18:0/i-12:0) (SMP0111767); De Novo Triacylglycerol Biosynthesis TG(i-24:0/18:0/i-13:0) (SMP0111768); De Novo Triacylglycerol Biosynthesis TG(i-24:0/18:0/i-14:0) (SMP0111769); De Novo Triacylglycerol Biosynthesis TG(i-24:0/18:0/i-15:0) (SMP0111770); De Novo Triacylglycerol Biosynthesis TG(i-24:0/18:0/i-16:0) (SMP0111771); De Novo Triacylglycerol Biosynthesis TG(i-24:0/18:0/i-17:0) (SMP0111772); De Novo Triacylglycerol Biosynthesis TG(i-24:0/18:0/i-18:0) (SMP0111773); De Novo Triacylglycerol Biosynthesis TG(i-24:0/a-13:0/a-13:0) (SMP0111774); De Novo Triacylglycerol Biosynthesis TG(i-24:0/a-13:0/a-15:0) (SMP0111775); De Novo Triacylglycerol Biosynthesis TG(i-24:0/a-13:0/a-17:0) (SMP0111776); De Novo Triacylglycerol Biosynthesis TG(i-24:0/a-13:0/i-12:0) (SMP0111777); De Novo Triacylglycerol Biosynthesis TG(i-24:0/a-13:0/i-13:0) (SMP0111778); De Novo Triacylglycerol Biosynthesis TG(i-24:0/a-13:0/i-14:0) (SMP0111779); De Novo Triacylglycerol Biosynthesis TG(i-24:0/a-13:0/i-15:0) (SMP0111780); De Novo Triacylglycerol Biosynthesis TG(i-24:0/a-13:0/i-16:0) (SMP0111781); De Novo Triacylglycerol Biosynthesis TG(i-24:0/a-13:0/i-17:0) (SMP0111782); De Novo Triacylglycerol Biosynthesis TG(i-24:0/a-13:0/i-18:0) (SMP0111783); De Novo Triacylglycerol Biosynthesis TG(i-24:0/a-15:0/a-15:0) (SMP0111784); De Novo Triacylglycerol Biosynthesis TG(i-24:0/a-15:0/a-17:0) (SMP0111785); De Novo Triacylglycerol Biosynthesis TG(i-24:0/a-15:0/i-12:0) (SMP0111786); De Novo Triacylglycerol Biosynthesis TG(i-24:0/a-15:0/i-13:0) (SMP0111787); De Novo Triacylglycerol Biosynthesis TG(i-24:0/a-15:0/i-14:0) (SMP0111788); De Novo Triacylglycerol Biosynthesis TG(i-24:0/a-15:0/i-15:0) (SMP0111789); De Novo Triacylglycerol Biosynthesis TG(i-24:0/a-15:0/i-16:0) (SMP0111790); De Novo Triacylglycerol Biosynthesis TG(i-24:0/a-15:0/i-17:0) (SMP0111791); De Novo Triacylglycerol Biosynthesis TG(i-24:0/a-15:0/i-18:0) (SMP0111792); De Novo Triacylglycerol Biosynthesis TG(i-24:0/a-17:0/a-17:0) (SMP0111793); De Novo Triacylglycerol Biosynthesis TG(i-24:0/a-17:0/i-12:0) (SMP0111794); De Novo Triacylglycerol Biosynthesis TG(i-24:0/a-17:0/i-13:0) (SMP0111795); De Novo Triacylglycerol Biosynthesis TG(i-24:0/a-17:0/i-14:0) (SMP0111796); De Novo Triacylglycerol Biosynthesis TG(i-24:0/a-17:0/i-15:0) (SMP0111797); De Novo Triacylglycerol Biosynthesis TG(i-24:0/a-17:0/i-16:0) (SMP0111798); De Novo Triacylglycerol Biosynthesis TG(i-24:0/a-17:0/i-17:0) (SMP0111799); De Novo Triacylglycerol Biosynthesis TG(i-24:0/a-17:0/i-18:0) (SMP0111800); De Novo Triacylglycerol Biosynthesis TG(i-24:0/i-12:0/i-12:0) (SMP0111801); De Novo Triacylglycerol Biosynthesis TG(i-24:0/i-12:0/i-13:0) (SMP0111802); De Novo Triacylglycerol Biosynthesis TG(i-24:0/i-12:0/i-14:0) (SMP0111803); De Novo Triacylglycerol Biosynthesis TG(i-24:0/i-12:0/i-15:0) (SMP0111804); De Novo Triacylglycerol Biosynthesis TG(i-24:0/i-12:0/i-16:0) (SMP0111805); De Novo Triacylglycerol Biosynthesis TG(i-24:0/i-12:0/i-17:0) (SMP0111806); De Novo Triacylglycerol Biosynthesis TG(i-24:0/i-12:0/i-18:0) (SMP0111807); De Novo Triacylglycerol Biosynthesis TG(i-24:0/i-13:0/i-13:0) (SMP0111808); De Novo Triacylglycerol Biosynthesis TG(i-24:0/i-13:0/i-14:0) (SMP0111809); De Novo Triacylglycerol Biosynthesis TG(i-24:0/i-13:0/i-15:0) (SMP0111810); De Novo Triacylglycerol Biosynthesis TG(i-24:0/i-13:0/i-16:0) (SMP0111811); De Novo Triacylglycerol Biosynthesis TG(i-24:0/i-13:0/i-17:0) (SMP0111812); De Novo Triacylglycerol Biosynthesis TG(i-24:0/i-13:0/i-18:0) (SMP0111813); De Novo Triacylglycerol Biosynthesis TG(i-24:0/i-14:0/i-14:0) (SMP0111814); De Novo Triacylglycerol Biosynthesis TG(i-24:0/i-14:0/i-15:0) (SMP0111815); De Novo Triacylglycerol Biosynthesis TG(i-24:0/i-14:0/i-16:0) (SMP0111816); De Novo Triacylglycerol Biosynthesis TG(i-24:0/i-14:0/i-17:0) (SMP0111817); De Novo Triacylglycerol Biosynthesis TG(i-24:0/i-14:0/i-18:0) (SMP0111818); De Novo Triacylglycerol Biosynthesis TG(i-24:0/i-15:0/i-15:0) (SMP0111819); De Novo Triacylglycerol Biosynthesis TG(i-24:0/i-15:0/i-16:0) (SMP0111820); De Novo Triacylglycerol Biosynthesis TG(i-24:0/i-15:0/i-17:0) (SMP0111821); De Novo Triacylglycerol Biosynthesis TG(i-24:0/i-15:0/i-18:0) (SMP0111822); De Novo Triacylglycerol Biosynthesis TG(i-24:0/i-16:0/i-16:0) (SMP0111823); De Novo Triacylglycerol Biosynthesis TG(i-24:0/i-16:0/i-17:0) (SMP0111824); De Novo Triacylglycerol Biosynthesis TG(i-24:0/i-16:0/i-18:0) (SMP0111825); De Novo Triacylglycerol Biosynthesis TG(i-24:0/i-17:0/i-17:0) (SMP0111826); De Novo Triacylglycerol Biosynthesis TG(i-24:0/i-17:0/i-18:0) (SMP0111827); De Novo Triacylglycerol Biosynthesis TG(i-24:0/i-18:0/i-18:0) (SMP0111828); De Novo Triacylglycerol Biosynthesis TG(i-24:0/i-24:0/12:0) (SMP0111829); De Novo Triacylglycerol Biosynthesis TG(i-24:0/i-24:0/13:0) (SMP0111830); De Novo Triacylglycerol Biosynthesis TG(i-24:0/i-24:0/14:0) (SMP0111831); De Novo Triacylglycerol Biosynthesis TG(i-24:0/i-24:0/15:0) (SMP0111832); De Novo Triacylglycerol Biosynthesis TG(i-24:0/i-24:0/16:0) (SMP0111833); De Novo Triacylglycerol Biosynthesis TG(i-24:0/i-24:0/17:0) (SMP0111834); De Novo Triacylglycerol Biosynthesis TG(i-24:0/i-24:0/18:0) (SMP0111835); De Novo Triacylglycerol Biosynthesis TG(i-24:0/i-24:0/a-13:0) (SMP0111836); De Novo Triacylglycerol Biosynthesis TG(i-24:0/i-24:0/a-15:0) (SMP0111837)

Protein: Dihydroxyacetone phosphate acyltransferase (gene GNPAT, UniProt A4IF87, BMDBP00212) (part 46 of 47)